UDP-N-acetyl-D-galactosamine biosynthesis I

Organism: Homo sapiens
Source: HumanCyc (Pathway Commons 12) PWY-5512

In both eukaryotes and prokaryotes, sugar and amino sugar residues are converted to sugar nucleotides prior to their incorporation into structural polysaccharides via UDP-sugar transferases. UDP-N-acetyl-D-galactosamine (UDP-GalNAc) is the amino sugar nucleotide donor of N-acetyl-D-galactosamine (GalNAc) residues for the biosynthesis of cell surface structures. In some bacteria, some fungi (but not yeast), and metazoa, UDP-N-acetyl-D-glucosamine (UDP-GlcNAc) can be converted to UDP-N-acetyl-D-galactosamine by UDP-N-acetyl-D-glucosamine 4-epimerase. N-Acetyl-D-galactosamine is a component of several different kinds of cell surface structures and glycosylated proteins, as described below. Reviewed in (PMID 16408321). In Bacillus subtilis the gne gene product was shown to have UDP-GlcNAc 4-epimerase activity, catalyzing the formation of UDP-GalNAc, a substrate for the formation of the cell wall anionic polymer (strain 168 minor teichoic acid) (PMID 14597172). In Streptococcus thermophilus GalNAc is found in the exopolydaccharide as a result of UDP-N-acetylglucosamine 4-epimerase activity (PMID 11525994). In Yersinia enterocolitica serotype O:8 and Escherichia coli serotype O86:B7, one of the sugars of the lipopolysaccharide O-antigen is GalNAc, produced by UDP-N-acetylgalactosamine 4-epimerase, the product of gene gne (PMID 12107146, 17105195). In Pseudomonas aeruginosa serotype O:6 and Plesiomonas shigelloides serotype O17, the UDP-N-acetylglucosamine 4-epimerase product of genes wbpP and wbgU respectively, is involved in lipopolysaccharide O-antigen biosynthesis (PMID 15752069, 12484781). In Campylobacter jejuni GalNAc residues are present in the three major cell surface carbohydrates of this organism. Their biosynthesis involves the UDP-GalNAc 4-epimerase product of gene gne which also has UDP-GlcNAc activity (PMID 15509570). In eukaryotes, nucleotide sugars are biosynthesized in the cytosol and translocated into the Golgi apparatus by nucleotide sugar transporters. In the lumen of the Golgi, nucleotide sugars are sugar donors for protein glycosylation (in (PMID 17060606)). In glycoproteins of animals and higher plants, mucin-type O-glycosylation is a widespread post-translational modification. The carbohydrate chains are initiated by O-linked GalNAc (via serine and threonine residues) and are structurally more complex than N-linked carbohydrate chains (in (PMID 11308013)). The carbohydrate chains of mucin-type O-glycans are involved in cell differentiation and transformation (in (PMID 16650853)).
References, PMID: 15752069, 16650853, 11308013, 15509570

Steps:

Reaction 1: UDP-N-acetyl-alpha-D-glucosamine → UDP-N-acetyl-D-galactosamine
Inputs: UDP-N-acetyl-alpha-D-glucosamine
Outputs: UDP-N-acetyl-D-galactosamine
Takes place in: cytosol
Catalyst: UDP-glucose 4-epimerase (GALE) with cofactor NAD+ (EC 5.1.3.7)
Human UDP-galactose 4-epimerase is a bifunctional enzyme that interconverts UDP-glucose and UDP-galactose as well as UDP-N-acetylglucosamine (UDP-GlcNAc) and UDP-N-acetylgalactosamine (UDP-GalNAc) (PMID 15175331). The recombinant human enzyme has been expressed in the yeast Saccharomyces cerevisiae and Pichia pastoris expression systems. Its epimerization activity on UDP-galactose and UDP-GalNAc substrates was demonstrated in both crude and purified preparations of enzyme (PMID 15175331). The Sus scrofa (pig) enzyme has been purified directly from submaxillary gland and was also shown to catalyze the interconversion of both UDP-glucose and UDP-galactose, and UDP-GlcNAc and UDP-GalNAc (PMID 6885800).
References, PMID: 15175331

Genes (1): GALE